# FUNDC1 (FUN14 domain containing 1)

Organism: Homo sapiens
Source: PhosphoSitePlus regulatory sites

Modified sites with a known effect (4):
- S13 phosphorylation: PPPQDYEsDDDSYEV | function: protein stabilization; molecular association, regulation | process: autophagy, inhibited | protein binding: LC3A (disrupted); LC3B (disrupted); HSC70 (disrupted) | PMID 24746696; 25126723; 27757847; 30591555
- S17 phosphorylation: DYESDDDsYEVLDLT | function: activity, induced; molecular association, regulation; protein conformation | process: carcinogenesis, induced; autophagy, induced | protein binding: LC3B (induced); LC3A (induced) | note: selective mitophagy; induces mitophagy; Mitophagy induced | PMID 24671035; 27757847; 36425056; 36927870
- Y18 phosphorylation: YESDDDSyEVLDLTE | function: molecular association, regulation; protein conformation | process: autophagy, induced; autophagy, inhibited | protein binding: LC3B (disrupted) | note: mitophagy inhibited, weakens the binding affinity due to electrostatic repulsion; Y18A mutation abolishes mitophagic activity | PMID 24746696; 27653272; 27757847
- K119 ubiquitylation: QIKKRANkAAPEINN | domain FUN14 | function: protein degradation | process: autophagy, inhibited | PMID 28104734

Protein type: Membrane protein, multi-pass; Mitochondrial
UniProt: Q8IVP5
